CellML model, repository ModelEngineering/ExplorerSB: A Substrate Switch: A New Mode of Regulation in the Methionine Metabolic Pathway

Publication: PMID 10833353

This model runs in COR and OpenCell, and the units are consistent throughout. It is a faithful reproduction of the paper equations, and the output is similar (but not identical) to the published results (Fig 5).
ABSTRACT: We propose a simple mathematical model of liver S-adenosylmethionine (AdoMet) metabolism. Analysis of the model has shown that AdoMet metabolism can operate under two different modes. The first, with low metabolic rate and low AdoMet concentration, serves predominantly to supply the cell with AdoMet, the substrate for various cellular methylation reactions. The second, with high metabolic rate and high AdoMet concentration, provides an avenue for cleavage of excess methionine and can serve as a source of cysteine when its increased synthesis is necessary. The switch that triggers interconversion between the "low" and "high" modes is methionine concentration. Under a certain set of parameters both modes may coexist. This behavior results from the kinetic properties of (i) the two isoenzymes of AdoMet synthetase, MATI and MATIII, that catalyse AdoMet production; one is inhibited by AdoMet, whereas the other is activated by it, and (ii) glycine-N-methyltransferase that displays highly cooperative kinetics that is different from that of other AdoMet-dependent methyltransferases. Thus, the model provides an explanation for how different cellular needs are met by regulation of this pathway. The model also correctly identifies a critical role for glycine N-methyltransferase in depleting excess methionine in the high mode, thus avoiding the toxicity associated with elevated levels of this essential amino acid.
The original paper reference is cited below:
A Substrate Switch: A New Mode of Regulation in the Methionine Metabolic Pathway, Michael V. Martinov, Victor M. Vitvitsky, Eugene V. Mosharov, Ruma Banerjee, and Fazoil I. Ataullakhanov, 2000, Journal of Theoretical Biology, 204, 521-532. PubMed ID: 10833353

Component Ado
  values: Ado = 1 micromolar
Component Met
  Met = {45 if time >= 0 and time < 5; 52 if time >= 5 and time < 15; 55 if time >= 15 and time < 60; 52 if time >= 60 and time < 75; 45 if time >= 75}
Component Hcy
  Hcy = AdoHcy * K_AHC / Ado
Component K_AHC
  values: K_AHC = 0.1 micromolar
Component AdoMet
  values: AdoMet = 60 micromolar
  d(AdoMet)/dtime = V_MATI + V_MATIII - (V_MET + V_GNMT)
Component AdoHcy
  values: AdoHcy = 3 micromolar
  d(AdoHcy)/dtime = (V_MET + V_GNMT - V_D) / (1 + K_AHC / Ado)
Component V_MATI
  values: V_MATImax = 561 flux, Km_MATI = 41 micromolar, Ki_MATI = 50 micromolar
  V_MATI = V_MATImax / (1 + Km_MATI / Met * (1 + AdoMet / Ki_MATI))
Component V_MATIII
  values: V_MATIIImax = 22870 flux, Km2_MATIII = 21.1 micromolar
  V_MATIII = V_MATIIImax / (1 + Km1_MATIII * Km2_MATIII / (Met^2 + Met * Km2_MATIII))
  Km1_MATIII = 20000 / (1 + 5.7 * (AdoMet / (AdoMet + 600))^2)
Component V_MET
  values: V_METmax = 4544 flux, Km2_MET_A = 10
  V_MET = V_METmax / (1 + Km1_MET / AdoMet + Km2_MET_A + Km2_MET_A * Km1_MET / AdoMet)
  Km1_MET = 10 * (1 + AdoHcy / 4)
Component V_GNMT
  values: V_GNMTmax = 10600 flux, Km_GNMT = 4500 micromolar, Ki_GNMT = 20 micromolar
  V_GNMT = V_GNMTmax / (1 + (Km_GNMT / AdoMet)^2.3) * 1 / (1 + AdoHcy / Ki_GNMT)
Component V_D
  values: alpha_d = 1333 first order rate constant
  V_D = alpha_d * Hcy